CDP-diacylglycerol---glycerol-3-phosphate 3-phosphatidyltransferase
KEGG ortholog K00995
Symbol: PGS1, pgsA
EC: 2.7.8.5

Reactions catalysed
CDP-diacylglycerol + sn-Glycerol 3-phosphate <=> CMP + Phosphatidylglycerophosphate (R01801)

Pathways
Glycerophospholipid metabolism (map00564)
Metabolic pathways (map01100)

Functional classification
Enzymes > 2. Transferases > 2.7  Transferring phosphorus-containing groups > 2.7.8  Transferases for other substituted phosphate groups > 2.7.8.5  CDP-diacylglycerol---glycerol-3-phosphate 1-phosphatidyltransferase

Genes in model organisms
Homo sapiens (human): PGS1
Mus musculus (house mouse): Pgs1
Drosophila melanogaster (fruit fly): PGS1
Caenorhabditis elegans (nematode): pgs-1
Saccharomyces cerevisiae (budding yeast): PGS1
Arabidopsis thaliana (thale cress): PGP1, PGPS2
Escherichia coli K-12 MG1655: pgsA
Bacillus subtilis subsp. subtilis 168: pgsA
Rattus norvegicus (rat): Pgs1
Danio rerio (zebrafish): pgs1
Schizosaccharomyces pombe (fission yeast): pgs1
Oryza sativa japonica (Japanese rice): CLS
Mycobacterium tuberculosis H37Rv: pgsA3
Pseudomonas aeruginosa PAO1: PA2541, pgsA
Synechocystis sp. PCC 6803: pgsA

Cross-references
COG: COG0558
GO: 0008444

References
Kawasaki K et al. Isolation of a chinese hamster ovary (CHO) cDNA encoding phosphatidylglycerophosphate (PGP) synthase, expression of which corrects the mitochondrial abnormalities of a PGP synthase-defective mutant of CHO-K1 cells. J Biol Chem 274:1828-34 (1999) PMID:9880566
